Curated chemical-gene interactions, Comparative Toxicogenomics Database
Organism: Mus musculus

The compound affects the expression of protein:
- Ddit3 (PMID 27351882)

The compound results in decreased activity of protein:
- Rac1 (PMID 21511011)

Interactions in context:
- the compound inhibits the reaction [[CD47 protein binds to SIRPA protein] inhibits the reaction [1-Methyl-4-phenylpyridinium results in decreased expression of BCL2L1 protein]] (PMID 28268219)
- the compound inhibits the reaction [[CD47 protein binds to SIRPA protein] inhibits the reaction [1-Methyl-4-phenylpyridinium results in increased expression of CASP3 protein modified form]] (PMID 28268219)
- the compound inhibits the reaction [Doxorubicin results in increased expression of CCN2 mRNA] (PMID 28710503)
- the compound inhibits the reaction [[CD47 protein binds to SIRPA protein] which results in decreased susceptibility to 1-Methyl-4-phenylpyridinium] (PMID 28268219)
- the compound inhibits the reaction [Doxorubicin results in increased expression of GPX1 mRNA] (PMID 28710503)
- the compound inhibits the reaction [Doxorubicin results in increased expression of H2AX protein modified form] (PMID 28710503)
- the compound inhibits the reaction [Doxorubicin results in increased expression of HMOX1 mRNA] (PMID 28710503)
- the compound inhibits the reaction [Lipopolysaccharides results in increased expression of IL1B mRNA] (PMID 21511011)
- the compound inhibits the reaction [Particulate Matter results in increased expression of IL1B mRNA] (PMID 31018152)
- the compound inhibits the reaction [Particulate Matter results in increased secretion of IL1B protein] (PMID 31018152)
- the compound inhibits the reaction [Doxorubicin results in increased expression of IL6 mRNA] (PMID 28710503)
- the compound inhibits the reaction [Doxorubicin results in increased expression of MFN2 mRNA] (PMID 28710503)
- the compound inhibits the reaction [Doxorubicin results in increased expression of MMP3 mRNA] (PMID 28710503)
- the compound inhibits the reaction [Lipopolysaccharides results in increased activity of MPO protein] (PMID 21511011)
- the compound inhibits the reaction [Doxorubicin results in increased expression of NFE2L2 mRNA] (PMID 28710503)
- the compound inhibits the reaction [Doxorubicin results in increased expression of NPPA mRNA] (PMID 28710503)
- the compound inhibits the reaction [sodium arsenite results in increased expression of PECAM1 protein] (PMID 19033667)
- the compound inhibits the reaction [Doxorubicin results in increased expression of PPARGC1A mRNA] (PMID 28710503)
- the compound inhibits the reaction [Lipopolysaccharides results in increased activity of RAC1 protein] (PMID 21511011)
- the compound inhibits the reaction [Particulate Matter results in increased expression of and results in increased activity of RAC1 protein] (PMID 31018152)
- the compound inhibits the reaction [Lipopolysaccharides results in increased activity of RAC2 protein] (PMID 21511011)
- the compound inhibits the reaction [cytotoxic necrotizing factor type 1 results in increased expression of RHOB mRNA] (PMID 23732113)
- the compound inhibits the reaction [Lipopolysaccharides results in increased expression of TNF mRNA] (PMID 21511011)

Effects on cell and tissue processes:
- the compound inhibits the reaction [[CD47 protein binds to SIRPA protein] which results in increased activation of protein kinase B activity], in Dopaminergic Neurons, T-Lymphocytes, Regulatory, Cells, Cultured (PMID 28268219)
- the compound results in decreased hemoglobin metabolic process, in Blood (PMID 28710503)
- the compound inhibits the reaction [Particulate Matter results in increased leukocyte migration involved in inflammatory response], in Lung (PMID 31018152)
- the compound inhibits the reaction [Doxorubicin results in increased positive regulation of apoptotic process], in Heart (PMID 28710503)
- the compound inhibits the reaction [dimethyl phosphate results in increased positive regulation of cell migration], in Macrophages, Cell Line (PMID 37270087)
- the compound promotes the reaction [Doxorubicin results in increased positive regulation of cell population proliferation], in Blood Platelets (PMID 28710503)
- the compound inhibits the reaction [dimethyl phosphate results in increased positive regulation of filopodium assembly], in Macrophages, Cell Line (PMID 37270087)
- the compound results in decreased positive regulation of leukocyte proliferation, in Blood (PMID 28710503)
- the compound inhibits the reaction [Doxorubicin results in increased positive regulation of mitotic cell cycle], in Heart (PMID 28710503)
- the compound inhibits the reaction [[CD47 protein binds to SIRPA protein] inhibits the reaction [1-Methyl-4-phenylpyridinium results in increased positive regulation of neuron apoptotic process]], in Dopaminergic Neurons, T-Lymphocytes, Regulatory, Cells, Cultured (PMID 28268219)
- the compound inhibits the reaction [Resveratrol results in increased positive regulation of reactive oxygen species biosynthetic process], in Intestinal Mucosa, Cell Line (PMID 26187750)

Compound: NSC 23766 (MeSH C487513)
